LIMA1: innate immunity interactions
Curated in InnateDB. Organism: Homo sapiens.

APP physically associates with LIMA1 (physical association). protein array, PMID 21832049
RNF2 (RING1B) physically associates with LIMA1 (physical association). anti bait coimmunoprecipitation, epithelial cell, prostate gland, PMID 24457600